decanoic acid
Homo sapiens, Comparative Toxicogenomics Database, MeSH C031071

Decanoic acid affects the localization of protein:
- CLDN1 (PMID 16566947)

Decanoic acid binds to protein:
- PPARG (PMID 24998974)

Decanoic acid results in increased activity of protein:
- PPARG (PMID 24998974)

Decanoic acid results in increased expression of mRNA:
- PPARGC1A (PMID 23056435)

Interactions in context:
- decanoic acid inhibits the reaction [ADH5 protein results in increased reduction of S-Nitrosoglutathione] (PMID 19428350)
- UGT1A3 protein results in increased glucuronidation of decanoic acid (PMID 16051554)

Effects on cell and tissue processes:
- decanoic acid affects ATP metabolic process, in Stomach, Cell Line, Tumor (PMID 36042573)
- [decanoic acid affects ATP metabolic process] which results in decreased abundance of Adenosine Triphosphate, in Stomach, Cell Line, Tumor (PMID 36042573)
- [decanoic acid affects cAMP metabolic process] which results in decreased abundance of Cyclic AMP, in Stomach, Cell Line, Tumor, Intracellular Space (PMID 36042573)
- decanoic acid results in decreased cell growth, in Stomach, Cell Line, Tumor (PMID 36042573)
- decanoic acid results in decreased cellular metabolic process, in Stomach, Cell Line, Tumor (PMID 36042573)
- decanoic acid results in decreased organelle organization, in Stomach, Cell Line, Tumor (PMID 36042573)
